hsa-miR-424-5p
Type: microRNA
Organism: Homo sapiens
Identifier: URS00000F0F49_9606

Targets:
1. hsa-miR-424-5p (microRNA) represses the expression of GPER1 by post transcriptional regulation. PMID 26638889
2. hsa-miR-424-5p (microRNA) destabilizes SMURF1 by post transcriptional regulation. PMID 39850720